# PLA2G2D
Organism: Homo sapiens
Identifier: Q9UNK4
Protein name: Group IID secretory phospholipase A2

Regulation collected from pathway and interaction resources:
- Signalling regulators without a cited paper, each activates PLA2G2D: MAPK1, MAPK3, PLCG1, PLCG2 [Wang]
- SMARCA4 (SWI/SNF-related matrix-associated actin-dependent regulator of chromatin subfamily A member 4) regulates transcription of PLA2G2D [PAZAR; PMID 19505939]

Intercellular roles and location: ecm, extracellular, receptor, secreted, secreted enzyme